Gly-Phe (Homo sapiens): relations recorded in Recon X
Pathway Commons derived these pairs by rule from the database's reactions. Any PMIDs belong to those reactions, and may not test the pair.

Gly-Phe is produced from L-phenylalanine; glycine.
Gly-Phe is used to produce L-phenylalanine; glycine.